# TBATA
Organism: Homo sapiens
Identifier: Q96M53
Protein name: Protein TBATA

Regulation collected from pathway and interaction resources:
E2F4 (Transcription factor E2F4) regulates transcription of TBATA [HTRIdb; PMID 17531812]

Intercellular roles and location: intracellular